Caption: Maternal diabetes-induced oxidative stress alters glucose metabolic pathways. During glycolysis, glucose is converted into fructose-6-phosphate with the help of phosphoglucose isomerase, and then further converted to fructose-1,6-biosphosphate by phosphofructolinase. Under maternal hyperglycemic condition, increased glycolytic flux in the embryo can stimulate flux through the HBP pathway. The fructose-6-phosphate will be transformed to glusamine-6-phosphte or glutamate, during which process, oxidative stress will be further enhanced. HBP: hexosamine biosynthetic pathway.
Paper: Advances in revealing the molecular targets downstream of oxidative stress-induced pro-apoptotic kinase signaling in diabetic embryopathy. Fang Wang, et al. Am J Obstet Gynecol. ;213(2):125-134. PMC4500754, F3
Pathway figure: Maternal diabetes-induced oxidative stress alters glucose metabolic pathways
